9-Hydroxynonanoyl-ACP (cpd36873) in ModelSEED biochemistry

formula C23H42N3O10PR2S, charge 0; SMILES *[NH2+][C@@H](COP(=O)([O-])OCC(C)(C)[C@@H](O)C(=O)NCCC(=O)NCCSC(=O)CCCCCCCCO)C(*)=O

Synonyms: 9-hydroxynonanoyl-[acp]; a 9-hydroxynonanoyl-[acp]

MetaCyc 9-Hydroxynonanoyl-ACP

Formed in:
- 6 NADPH + 6 H+ + 3 Malonyl-acyl-carrierprotein- + 3-Hydroxypropanoyl-ACP <=> 3 H2O + 6 NADP + 3 CO2 + 3 ACP + 9-Hydroxynonanoyl-ACP (rxn44304)
Consumed in:
- H2O + Deoxy-MupW-Product + 9-Hydroxynonanoyl-ACP <=> H+ + 2 ACP + deoxypseudomonate B (rxn40988)
- H2O + MupW-Product + 9-Hydroxynonanoyl-ACP <=> H+ + 2 ACP + pseudomonate B (rxn48344)